SEMA5B
Type: protein
Organism: Homo sapiens
Identifier: Q9P283
Protein name: Semaphorin-5B

Curated causal relations that act on it:
- FOXP1 (Forkhead box protein P1) represses the expression of SEMA5B by transcriptional regulation.
  Evidence (PMID 24023716; Mus musculus, endothelial cell): FoxP1 stimulates angiogenesis by repressing the inhibitory guidance protein semaphorin 5B in endothelial cells.